Reaction: Ala-Gly-Lys (MNXM744601) [side 1] = Ala-Gly-Lys (MNXM744601) [side 2]
Mass and charge balanced. Transport between compartments.
Compounds:
- Ala-Gly-Lys (MNXM744601; chebi:158190), C11H22N4O4, charge 0, SMILES C[C@H](N)C(=O)NCC(=O)N[C@@H](CCCCN)C(=O)O

The same reaction in each source database:
- BiGG: Alanyl-Glycyl-Lysine [model boundary] = Alanyl-Glycyl-Lysine [extracellular]

Names: Exchange of AlaGlyLys

Source identifiers: BiGG EX_alaglylys_e
MetaNetX MNXR156675
